Organism: Homo sapiens

## Subunits
Collagen alpha-3(VI) chain (COL6A3, UniProt P12111). Collagen VI acts as a cell-binding protein.
Integrin alpha-2 (ITGA2, UniProt P17301)
Integrin beta-1 (ITGB1, UniProt P05556)

Enzyme or complex: ITGA2-ITGB1-COL6A3 complex